Reaction catalysed:
- 15-cis-phytoene + 2 A = all-trans-zeta-carotene + 2 AH2
Rhea reactions: 15-cis-phytoene + 2 A = all-trans-zeta-carotene + 2 AH2 (RHEA:30615)
Cofactors recorded on its proteins: FAD (1)
Pathways recorded on its proteins:
- Carotenoid biosynthesis; lycopene biosynthesis (1)

Swiss-Prot proteins (1 in 1 organisms):
- Myxococcus xanthus: carA2 (P54979)

This is EC 1.3.99.29, phytoene desaturase (zeta-carotene-forming).
Other names: 2-step phytoene desaturase
Class: Oxidoreductases (EC 1.-.-.-) > Acting on the CH-CH group of donors (EC 1.3.-.-) > With other acceptors (EC 1.3.99.-)
Comments:
- The enzyme is involved in carotenoid biosynthesis and catalyzes up to two desaturation steps (cf. EC 1.3.99.28, EC 1.3.99.30 and EC 1.3.99.31).
